Type: protein
Organism: Homo sapiens

Curated causal relations that act on it:
1. MARCHF9 (E3 ubiquitin-protein ligase MARCHF9) destabilizes [this protein] by ubiquitination.
  Evidence (PMID 19457934; Homo sapiens, B-lymphocyte cell line): MARCH9, a member of the RING-CH family of transmembrane E3 ubiquitin ligases, down-regulates CD4, major histocompatibility complex-I (MHC), and ICAM-1 in lymphoid cells. To identify novel MARCH9 substrates, we used high throughput flow cytometry and quantitative mass spectrometry by stable isotope labeling by amino acids in cell culture (SILAC) to determine the differential expression of plasma membrane proteins in a MARCH9-expressing B cell line. This combined approach identified 13 potential new MARCH9 targets.

Regulated entity: FCRL2
Identifier: Q96LA5
Protein name: Fc receptor-like protein 2